Organism: Homo sapiens

Complexes listed under this subunit:
- [this subunit] x2, NFE2L2 x2 [PDB; PDB:7x5e, PDB:7x5g, PDB:7x5f]

Subunit: MAFG